Curated model of A. baumannii AB5075 (BioModels MODEL2406250009): Transport reactions (part 5 of 5)
Organism: Acinetobacter baumannii AB5075
656 reactions and 273 genes.
The model assigns no subsystems; reactions are grouped by the KEGG pathway of their KEGG reaction, so a group may be only a fragment of its pathway.

520. Sulfate transport in via proton symport
   H+ [extracellular space] + Sulfate [extracellular space] -> H+ [cytosol] + Sulfate [cytosol]
   Genes: ABUW_3659

521. Sulfate transport via diffusion (extracellular to periplasm)
   Sulfate [extracellular space] <-> Sulfate [periplasm]
   Genes: ABUW_0992 or ABUW_3045

522. Sulfate transport via ABC system (periplasm), EC 3.6.3.25
   ATP [cytosol] + H2O [cytosol] + Sulfate [periplasm] -> ADP [cytosol] + H+ [cytosol] + Phosphate [cytosol] + Sulfate [cytosol]
   Genes: (ABUW_1018 and ABUW_0280 and ABUW_1017 and ABUW_1019) or (ABUW_1017 and ABUW_1021) or ABUW_2484 or ABUW_1017 or (ABUW_0280 and ABUW_1017) or (ABUW_2078 and ABUW_2077 and ABUW_2079) or (ABUW_1019 and ABUW_1017 and ABUW_1018 and ABUW_1021)

523. Sulfur diffusion
   Sulfur [extracellular space] <-> Sulfur [cytosol]
   Genes: none (spontaneous)

524. Succinate transport via proton symport (2 H)
   2 H+ [extracellular space] + Succinate [extracellular space] -> 2 H+ [cytosol] + Succinate [cytosol]
   Genes: ABUW_1362

525. Succinate transport via proton symport
   H+ [extracellular space] + Succinate [extracellular space] <-> H+ [cytosol] + Succinate [cytosol]
   Genes: ABUW_2358

526. Succinate dehydrogenase (periplasm)
   Succinate [cytosol] + Plastoquinone [periplasm] -> Fumarate [cytosol] + Plastoquinol [periplasm]
   Genes: ABUW_2113

527. Succinate transport via diffusion (extracellular to periplasm)
   Succinate [extracellular space] <-> Succinate [periplasm]

528. Succinate transport via proton symport (2 H) (periplasm)
   2 H+ [periplasm] + Succinate [periplasm] -> 2 H+ [cytosol] + Succinate [cytosol]
   Genes: ABUW_1362

529. Sucrose transport via PEP:Pyr PTS
   Phosphoenolpyruvate [cytosol] + Sucrose [extracellular space] -> Pyruvate [cytosol] + Sucrose 6-phosphate [cytosol]
   Genes: ABUW_3468 or (ABUW_3293 and ABUW_3468)

530. Sucrose transport transport via diffusion (extracellular to periplasm)
   Sucrose [extracellular space] <-> Sucrose [periplasm]

531. Sucrose transport via PEP:Pyr  (periplasm)
   Phosphoenolpyruvate [cytosol] + Sucrose [periplasm] -> Pyruvate [cytosol] + Sucrose 6-phosphate [cytosol]
   Genes: ABUW_3468

532. Sulfoacetate transport via ABC system
   ATP [cytosol] + H2O [cytosol] + Sulfoacetate [extracellular space] -> ADP [cytosol] + H+ [cytosol] + Phosphate [cytosol] + Sulfoacetate [cytosol]
   Genes: ABUW_1569

533. Sulfate transport via ABC system, EC 3.6.3.25
   ATP [cytosol] + H2O [cytosol] + Sulfate [extracellular space] -> ADP [cytosol] + H+ [cytosol] + Phosphate [cytosol] + Sulfate [cytosol]
   Genes: ABUW_2484 or ABUW_1017 or (ABUW_1017 and ABUW_1021)

534. Sulfoaceate transport via diffusion (extracellular to periplasm)
   Sulfoacetate [extracellular space] <-> Sulfoacetate [periplasm]
   Genes: ABUW_0992 or ABUW_3045

535. Sulfoacetate transport via ABC system (periplasm)
   ATP [cytosol] + H2O [cytosol] + Sulfoacetate [periplasm] -> ADP [cytosol] + H+ [cytosol] + Phosphate [cytosol] + Sulfoacetate [cytosol]
   Genes: (ABUW_3856 and ABUW_1570 and ABUW_3857) or (ABUW_3854 and ABUW_3857) or ABUW_3854 or ABUW_2584 or (ABUW_3854 and ABUW_3856) or (ABUW_3856 and ABUW_3857) or (ABUW_3856 and ABUW_3854 and ABUW_3857)

536. T4HCINNM transport via diffusion  extracellular to periplasm
   Trans 4 Hydroxycinnamate [extracellular space] <-> Trans 4 Hydroxycinnamate [periplasm]

537. T4HCINNM transport via diffusion  periplasm
   Trans 4 Hydroxycinnamate [periplasm] <-> Trans 4 Hydroxycinnamate [cytosol]

538. Taurine transport via ABC system, EC 3.6.3.36
   ATP [cytosol] + H2O [cytosol] + Taurine [extracellular space] -> ADP [cytosol] + H+ [cytosol] + Phosphate [cytosol] + Taurine [cytosol]
   Genes: ABUW_1569 or (ABUW_2381 and ABUW_2380 and ABUW_2382)

539. Taurine transport via diffusion (extracellular to periplasm)
   Taurine [extracellular space] <-> Taurine [periplasm]
   Genes: ABUW_0992 or ABUW_3045

540. Taurine transport via ABC system (periplasm), EC 3.6.3.36
   ATP [cytosol] + H2O [cytosol] + Taurine [periplasm] -> ADP [cytosol] + H+ [cytosol] + Phosphate [cytosol] + Taurine [cytosol]
   Genes: (ABUW_2381 and ABUW_2380 and ABUW_2382) or (ABUW_2380 and ABUW_2381) or ABUW_2381 or ABUW_2584 or (ABUW_2381 and ABUW_2382) or (ABUW_3856 and ABUW_3853 and ABUW_3857)

541. NAD(P) transhydrogenase, EC 1.6.1.1
   Nicotinamide adenine dinucleotide - reduced [cytosol] + Nicotinamide adenine dinucleotide phosphate [cytosol] + 2 H+ [extracellular space] -> 2 H+ [cytosol] + Nicotinamide adenine dinucleotide [cytosol] + Nicotinamide adenine dinucleotide phosphate - reduced [cytosol]
   Genes: ABUW_3312 and ABUW_3314

542. NAD(P) transhydrogenase (periplasm), EC 1.6.1.1
   Nicotinamide adenine dinucleotide - reduced [cytosol] + Nicotinamide adenine dinucleotide phosphate [cytosol] + 2 H+ [periplasm] -> 2 H+ [cytosol] + Nicotinamide adenine dinucleotide [cytosol] + Nicotinamide adenine dinucleotide phosphate - reduced [cytosol]
   Genes: ABUW_3312 and ABUW_3314

543. Thymidine transport via diffusion (extracellular to periplasm)
   Thymidine [extracellular space] <-> Thymidine [periplasm]

544. Thiamine transport in via proton symport
   H+ [extracellular space] + Thiamin [extracellular space] -> H+ [cytosol] + Thiamin [cytosol]

545. L-threonine  via sodium symport
   Sodium [extracellular space] + L-Threonine [extracellular space] -> Sodium [cytosol] + L-Threonine [cytosol]
   Genes: ABUW_2277

546. L-threonine efflux transport via proton antiport (periplasm)
   L-Threonine [cytosol] + H+ [periplasm] -> H+ [cytosol] + L-Threonine [periplasm]
   Genes: ABUW_0330 or ABUW_3052

547. L-threonine  via sodium symport (periplasm)
   Sodium [periplasm] + L-Threonine [periplasm] -> Sodium [cytosol] + L-Threonine [cytosol]
   Genes: ABUW_2277

548. Toluene  outer membrane porin transport
   Toluene [extracellular space] <-> Toluene [periplasm]
   Genes: ABUW_3045 or ABUW_0992 or ABUW_3242

549. Toluene transport via diffusion
   Toluene [periplasm] <-> Toluene [cytosol]

550. Trehalose transport via PEP:Pyr PTS, EC 2.7.1.69
   Phosphoenolpyruvate [cytosol] + Trehalose [extracellular space] -> Pyruvate [cytosol] + Alpha,alpha'-Trehalose 6-phosphate [cytosol]
   Genes: ABUW_3468 or (ABUW_3293 and ABUW_3468)

551. Trehalose transport via diffusion (extracellular to periplasm)
   Trehalose [extracellular space] <-> Trehalose [periplasm]

552. Trehalose transport via PEP:Pyr PTS (periplasm), EC 2.7.1.69
   Phosphoenolpyruvate [cytosol] + Trehalose [periplasm] -> Pyruvate [cytosol] + Alpha,alpha'-Trehalose 6-phosphate [cytosol]
   Genes: ABUW_3468

553. L tryptophan reversible transport via proton symport
   H+ [extracellular space] + L-Tryptophan [extracellular space] <-> H+ [cytosol] + L-Tryptophan [cytosol]
   Genes: ABUW_0071

554. L-tryptophan reversible transport via proton symport (periplasm)
   H+ [periplasm] + L-Tryptophan [periplasm] <-> H+ [cytosol] + L-Tryptophan [cytosol]
   Genes: ABUW_0071 or ABUW_1520

555. Thiosulfate transport via ABC system, EC 3.6.3.25
   ATP [cytosol] + H2O [cytosol] + Thiosulfate [extracellular space] -> ADP [cytosol] + H+ [cytosol] + Phosphate [cytosol] + Thiosulfate [cytosol]
   Genes: ABUW_2484 or ABUW_1017 or (ABUW_1017 and ABUW_1021)

556. Thiosulfate transport via diffusion (extracellular to periplasm)
   Thiosulfate [extracellular space] <-> Thiosulfate [periplasm]
   Genes: ABUW_0992 or ABUW_3045

557. Thiosulfate transport via ABC system (periplasm), EC 3.6.3.25
   ATP [cytosol] + H2O [cytosol] + Thiosulfate [periplasm] -> ADP [cytosol] + H+ [cytosol] + Phosphate [cytosol] + Thiosulfate [cytosol]
   Genes: (ABUW_1018 and ABUW_0280 and ABUW_1017 and ABUW_1019) or (ABUW_0280 and ABUW_1017) or ABUW_1017 or (ABUW_1017 and ABUW_1021) or (ABUW_1019 and ABUW_1017 and ABUW_1018 and ABUW_1021)

558. Tetradecanoate transport via proton symport
   H+ [periplasm] + Tetradecanoate (n-C14:0) [periplasm] -> H+ [cytosol] + Tetradecanoate (n-C14:0) [cytosol]
   Genes: ABUW_0057

559. Tyramine transport via diffusion (extracellular to periplasm)
   Tyramine [extracellular space] <-> Tyramine [periplasm]

560. L tyrosine reversible transport via proton symport
   H+ [extracellular space] + L-Tyrosine [extracellular space] <-> H+ [cytosol] + L-Tyrosine [cytosol]
   Genes: ABUW_0071

561. L-tyrosine reversible transport via proton symport (periplasm)
   H+ [periplasm] + L-Tyrosine [periplasm] <-> H+ [cytosol] + L-Tyrosine [cytosol]
   Genes: ABUW_1520 or ABUW_0071 or ABUW_1757

562. PBP substrate translocator
   Undecaprenyl-diphospho-N-acetylmuramoyl-(N-acetylglucosamine)-L-ala-D-glu-meso-2,6-diaminopimeloyl-D-ala-D-ala [cytosol] <-> Undecaprenyl-diphospho-N-acetylmuramoyl-(N-acetylglucosamine)-L-ala-D-glu-meso-2,6-diaminopimeloyl-D-ala-D-ala [extracellular space]

563. Undecaprenyl phosphate transport (cytoplasm to periplasm)
   Undecaprenyl phosphate [periplasm] -> Undecaprenyl phosphate [cytosol]

564. Transport (cytoplasm to periplasm)
   Undecaprenyl phosphate-4-amino-4-deoxy-L-arabinose [cytosol] -> Undecaprenyl phosphate-4-amino-4-deoxy-L-arabinose [periplasm]

565. UMP transport via diffusion (extracellular to periplasm)
   UMP [extracellular space] <-> UMP [periplasm]

566. Uracil transport in via proton symport
   H+ [extracellular space] + Uracil [extracellular space] -> H+ [cytosol] + Uracil [cytosol]
   Genes: ABUW_0030

567. Urate permease
   H+ [extracellular space] + Urate [extracellular space] <-> H+ [cytosol] + Urate [cytosol]
   Genes: ABUW_0129

568. Uracil transport via diffusion (extracellular to periplasm)
   Uracil [extracellular space] <-> Uracil [periplasm]

569. Uracil transport in via proton symport (periplasm)
   H+ [periplasm] + Uracil [periplasm] -> H+ [cytosol] + Uracil [cytosol]
   Genes: ABUW_0030

570. Uridine transport via diffusion (extracellular to periplasm)
   Uridine [extracellular space] <-> Uridine [periplasm]

571. L valine reversible transport via proton symport
   H+ [extracellular space] + L-Valine [extracellular space] <-> H+ [cytosol] + L-Valine [cytosol]
   Genes: ABUW_0199 or ABUW_1777

572. L-valine reversible transport via proton symport (periplasm)
   H+ [periplasm] + L-Valine [periplasm] <-> H+ [cytosol] + L-Valine [cytosol]
   Genes: ABUW_1777 or (ABUW_2347 and ABUW_2348)

573. L-valine transport via diffusion (extracellular to periplasm)
   L-Valine [extracellular space] <-> L-Valine [periplasm]
   Genes: ABUW_0992 or ABUW_3045

574. L-valine transport via ABC system (periplasm)
   ATP [cytosol] + H2O [cytosol] + L-Valine [periplasm] -> ADP [cytosol] + H+ [cytosol] + Phosphate [cytosol] + L-Valine [cytosol]
   Genes: ABUW_1248

575. Vanillateproton symport transport
   H+ [periplasm] + Vanillate [periplasm] <-> H+ [cytosol] + Vanillate [cytosol]
   Genes: ABUW_2772

576. Vanillinproton symport transport
   H+ [periplasm] + Vanillin [periplasm] <-> H+ [cytosol] + Vanillin [cytosol]
   Genes: ABUW_2772

577. Xanthine transport in via proton symport
   H+ [extracellular space] + Xanthine [extracellular space] -> H+ [cytosol] + Xanthine [cytosol]
   Genes: ABUW_0129 or ABUW_0654

578. Xanthine reversible transport (periplasm)
   Xanthine [periplasm] <-> Xanthine [cytosol]

579. Xanthine transport in via proton symport (periplasm)
   H+ [periplasm] + Xanthine [periplasm] -> H+ [cytosol] + Xanthine [cytosol]
   Genes: ABUW_0654

580. XMP transport via diffusion (extracellular to periplasm)
   Xanthosine 5'-phosphate [extracellular space] <-> Xanthosine 5'-phosphate [periplasm]

581. Xanthosine transport in via proton symport
   H+ [extracellular space] + Xanthosine [extracellular space] <-> H+ [cytosol] + Xanthosine [cytosol]
   Genes: ABUW_2318

582. Xanthosine transport via diffusion (extracellular to periplasm)
   Xanthosine [extracellular space] <-> Xanthosine [periplasm]

583. D-xylose transport via ABC system
   ATP [cytosol] + H2O [cytosol] + D-Xylose [extracellular space] -> ADP [cytosol] + H+ [cytosol] + Phosphate [cytosol] + D-Xylose [cytosol]
   Genes: ABUW_3445

584. D gluconate transport via proton symport
   H+ [extracellular space] + D Gluconate [extracellular space] -> H+ [cytosol] + D Gluconate [cytosol]

585. D-ribose transport via ABC system, EC 3.6.3.17
   ATP [cytosol] + H2O [cytosol] + D-Ribose [extracellular space] -> ADP [cytosol] + H+ [cytosol] + Phosphate [cytosol] + D-Ribose [cytosol]

586. Tricarballylate transport into periplasm
   Tricarballylate [extracellular space] -> Tricarballylate [periplasm]

587. Tricarballylate transport in via proton symport
   H+ [periplasm] + Tricarballylate [periplasm] -> H+ [cytosol] + Tricarballylate [cytosol]

588. Hexanoate transport via diffusion (extracellular to periplasm)
   Hexanoate (n-C6:0) [extracellular space] <-> Hexanoate (n-C6:0) [periplasm]

589. Fatty-acid-CoA ligase (hexanoate transport via vectoral Co-A coupling)
   ATP [cytosol] + Coenzyme A [cytosol] + H+ [periplasm] + Hexanoate (n-C6:0) [periplasm] -> AMP [cytosol] + H+ [cytosol] + Hexanoyl-CoA (n-C6:0CoA) [cytosol] + Diphosphate [cytosol]
   Genes: ABUW_3689 or ABUW_2450 or ABUW_3291 or ABUW_3781

590. Hexanoate transport via proton symport, reversible (periplasm)
   H+ [periplasm] + Hexanoate (n-C6:0) [periplasm] <-> H+ [cytosol] + Hexanoate (n-C6:0) [cytosol]
   Genes: ABUW_2098

591. Quinate transport via diffusion (extracellular to periplasm)
   Quinate [extracellular space] <-> Quinate [periplasm]

592. Quinate transport (periplasm)
   Quinate [periplasm] <-> Quinate [cytosol]

593. Ornithine transport in via proton symport
   H+ [extracellular space] + L Ornithine [extracellular space] -> H+ [cytosol] + L Ornithine [cytosol]

594. R R  butanediol transport
   R R 2 3 Butanediol [cytosol] <-> R R 2 3 Butanediol [extracellular space]

595. Urea transport via facilitate diffusion
   Urea [extracellular space] <-> Urea [cytosol]

596. Indoleacetaldehyde transport  extracellular
   Indole 3 acetaldehyde [cytosol] <-> Indole 3 acetaldehyde [extracellular space]

597. Allantoin transport via diffusion (extracellular to periplasm)
   Allantoin [extracellular space] <-> Allantoin [periplasm]

598. Allantoin transport in via proton symport (periplasm)
   Allantoin [periplasm] + H+ [periplasm] <-> Allantoin [cytosol] + H+ [cytosol]
   Genes: ABUW_2377

599. Dipeptide transport via ABC system  ala gln
   ATP [cytosol] + H2O [cytosol] + ala_gln [extracellular space] -> ADP [cytosol] + ala_gln [cytosol] + H+ [cytosol] + Phosphate [cytosol]
   Genes: ABUW_2837

600. Dipeptide transport via ABC system  ala gly
   ATP [cytosol] + H2O [cytosol] + ala_gly [extracellular space] -> ADP [cytosol] + ala_gly [cytosol] + H+ [cytosol] + Phosphate [cytosol]
   Genes: ABUW_2837

601. Dipeptide transport via ABC system  ala his
   ATP [cytosol] + H2O [cytosol] + ala_his [extracellular space] -> ADP [cytosol] + ala_his [cytosol] + H+ [cytosol] + Phosphate [cytosol]
   Genes: ABUW_2837

602. Dipeptide transport via ABC system  ala leu
   ATP [cytosol] + H2O [cytosol] + ala_leu [extracellular space] -> ADP [cytosol] + ala_leu [cytosol] + H+ [cytosol] + Phosphate [cytosol]
   Genes: ABUW_2837

603. Dipeptide transport via ABC system  ala thr
   ATP [cytosol] + H2O [cytosol] + ala_thr [extracellular space] -> ADP [cytosol] + ala_thr [cytosol] + H+ [cytosol] + Phosphate [cytosol]
   Genes: ABUW_2837

604. Dipeptide transport via ABC system  gly asn
   ATP [cytosol] + H2O [cytosol] + gly_asn [extracellular space] -> ADP [cytosol] + gly_asn [cytosol] + H+ [cytosol] + Phosphate [cytosol]
   Genes: ABUW_2837

605. Dipeptide transport via ABC system  met ala
   ATP [cytosol] + H2O [cytosol] + met_ala [extracellular space] -> ADP [cytosol] + met_ala [cytosol] + H+ [cytosol] + Phosphate [cytosol]
   Genes: ABUW_2837

606. Acinetobactin transport
   Acinetobactin [cytosol] -> Acinetobactin [extracellular space]
   Genes: ABUW_3306 and ABUW_1185

607. Acetoin transport via ABC system
   ATP [cytosol] + H2O [cytosol] + R Acetoin [extracellular space] -> ADP [cytosol] + H+ [cytosol] + Phosphate [cytosol] + R Acetoin [cytosol]
   Genes: ABUW_2911

608. Acetoin efflux  via ABC system
   ATP [cytosol] + H2O [cytosol] + R Acetoin [cytosol] -> ADP [cytosol] + H+ [cytosol] + Phosphate [cytosol] + R Acetoin [extracellular space]
   Genes: ABUW_2911

609. Chloramphenicol transport via diffusion (extracellular to periplasm)
   Chloramphenicol [extracellular space] <-> Chloramphenicol [periplasm]

610. Chloramphenicol transport via TolC system
   Chloramphenicol [periplasm] + H+ [periplasm] -> H+ [cytosol] + Chloramphenicol [extracellular space]
   Genes: (ABUW_0844 and ABUW_0843 and ABUW_1953) or (ABUW_0843 and ABUW_3620) or (ABUW_0844 and ABUW_3620) or (ABUW_0844 and ABUW_0843 and ABUW_3620)

611. D-carnitine outward transport (H+ antiport)
   D-Carnitine [periplasm] + H+ [periplasm] <-> D-Carnitine [cytosol] + H+ [cytosol]
   Genes: ABUW_1496 or ABUW_2939

612. L-carnitine/D-carnitine antiporter (periplasm)
   D-Carnitine [cytosol] + L-Carnitine [periplasm] -> L-Carnitine [cytosol] + D-Carnitine [periplasm]

613. Chromate transport via ABC system (periplasm)
   ATP [cytosol] + H2O [cytosol] + Chromate [periplasm] -> ADP [cytosol] + H+ [cytosol] + Phosphate [cytosol] + Chromate [cytosol]
   Genes: ABUW_1018 and ABUW_0280 and ABUW_1017 and ABUW_1019

614. Chromate transport out via proton antiport
   H+ [extracellular space] + Chromate [cytosol] -> H+ [cytosol] + Chromate [extracellular space]
   Genes: ABUW_2115 or ABUW_2366

615. Cromate transport via diffusion (extracellular to periplasm)
   Chromate [extracellular space] <-> Chromate [periplasm]
   Genes: ABUW_0992 or ABUW_3045

616. Chromate transport out via proton antiport (cytoplasm to periplasm)
   H+ [periplasm] + Chromate [cytosol] -> H+ [cytosol] + Chromate [periplasm]
   Genes: ABUW_2115 and ABUW_2367

617. Copper (Cu+2) transport via diffusion (extracellular to periplasm)
   Cu2+ [extracellular space] <-> Cu2+ [periplasm]
   Genes: ABUW_0992 or ABUW_3045

618. Copper transport via ABC system (periplasm), EC 3.6.3.4
   ATP [cytosol] + H2O [cytosol] + Cu2+ [periplasm] -> ADP [cytosol] + Cu2+ [cytosol] + H+ [cytosol] + Phosphate [cytosol]

619. Copper export via ATPase, EC 3.6.3.4, 3.6.3.-
   ATP [cytosol] + Cu2+ [cytosol] + H2O [cytosol] -> ADP [cytosol] + H+ [cytosol] + Phosphate [cytosol] + Cu2+ [extracellular space]
   Genes: ABUW_2707

620. Cytochrome oxidase bd (menaquinol-8: 2 protons) (periplasm)
   2 H+ [cytosol] + Menaquinol 8 [cytosol] + 0.5 O2 [cytosol] -> H2O [cytosol] + Menaquinone 8 [cytosol] + 2 H+ [periplasm]
   Genes: ABUW_1794 or ABUW_1185 or (ABUW_1794 and ABUW_1795)

621. NADH dehydrogenase (menaquinone-8 & 3 protons) (periplasm), EC 1.6.5.3
   4 H+ [cytosol] + Menaquinone 8 [cytosol] + Nicotinamide adenine dinucleotide - reduced [cytosol] -> Menaquinol 8 [cytosol] + Nicotinamide adenine dinucleotide [cytosol] + 3 H+ [periplasm]
   Genes: (ABUW_3175 and ABUW_3173 and ABUW_3171 and ABUW_3169 and ABUW_3166 and ABUW_3167 and ABUW_3170 and ABUW_3172 and ABUW_3174 and ABUW_3176) or (ABUW_3175 and ABUW_3173 and ABUW_3171 and ABUW_3169 and ABUW_3166 and ABUW_3165 and ABUW_3167 and ABUW_3170 and ABUW_3172 and ABUW_3174 and ABUW_3176)

622. NADH dehydrogenase (menaquinone-8 & 2 protons), EC 1.6.5.3
   3 H+ [cytosol] + Menaquinone 8 [cytosol] + Nicotinamide adenine dinucleotide - reduced [cytosol] -> Menaquinol 8 [cytosol] + Nicotinamide adenine dinucleotide [cytosol] + 2 H+ [extracellular space]
   Genes: ABUW_3534 or (ABUW_3175 and ABUW_3173 and ABUW_3171 and ABUW_3169 and ABUW_3166 and ABUW_3165 and ABUW_3167 and ABUW_3170 and ABUW_3172 and ABUW_3174 and ABUW_3176)

623. D-arabinose transport via proton symport (periplasm)
   H+ [periplasm] + D Arabinose [periplasm] -> H+ [cytosol] + D Arabinose [cytosol]
   Genes: ABUW_2384

624. D-arabinose transport via proton antiport (periplasm)
   H+ [periplasm] + D Arabinose [cytosol] -> H+ [cytosol] + D Arabinose [periplasm]
   Genes: ABUW_3727

625. Doxorubicin transport via diffusion (extracellular to periplasm)
   Doxorubicin [extracellular space] <-> Doxorubicin [periplasm]

626. Doxorubicin transport via TolC system
   Doxorubicin [periplasm] + H+ [periplasm] -> H+ [cytosol] + Doxorubicin [extracellular space]
   Genes: (ABUW_0844 and ABUW_0843 and ABUW_1953) or (ABUW_0843 and ABUW_3620) or (ABUW_0844 and ABUW_3620) or (ABUW_0844 and ABUW_0843 and ABUW_3620)

627. Fusidic acid transport via diffusion (extracellular to periplasm)
   Fusidic acid [extracellular space] <-> Fusidic acid [periplasm]

628. Fusidic acid transport via TolC system
   Fusidic acid [periplasm] + H+ [periplasm] -> H+ [cytosol] + Fusidic acid [extracellular space]
   Genes: (ABUW_0844 and ABUW_0843 and ABUW_1953) or (ABUW_0843 and ABUW_3620) or (ABUW_0844 and ABUW_3620) or (ABUW_0844 and ABUW_0843 and ABUW_3620)

629. Glutathione export via ABC system (cytoplasm to periplasm)
   ATP [cytosol] + Reduced glutathione [cytosol] + H2O [cytosol] -> ADP [cytosol] + H+ [cytosol] + Phosphate [cytosol] + Reduced glutathione [periplasm]
   Genes: ABUW_2643

630. Reduced glutathione via ABC system (periplasm)
   ATP [cytosol] + H2O [cytosol] + Reduced glutathione [periplasm] -> ADP [cytosol] + Reduced glutathione [cytosol] + H+ [cytosol] + Phosphate [cytosol]
   Genes: ABUW_2221 and ABUW_2223

631. Indole transport via proton symport, irreversible (periplasm)
   H+ [cytosol] + Indole [cytosol] -> H+ [periplasm] + Indole [periplasm]
   Genes: (ABUW_0844 and ABUW_3620) or ABUW_0844 or (ABUW_0843 and ABUW_0844) or (ABUW_0844 and ABUW_0843 and ABUW_3620)

632. Indole transport via proton symport, reversible (periplasm)
   H+ [periplasm] + Indole [periplasm] <-> H+ [cytosol] + Indole [cytosol]

633. Lactose transport via proton aniport (periplasm)
   Lactose [cytosol] + H+ [periplasm] -> H+ [cytosol] + Lactose [periplasm]
   Genes: ABUW_0041 or ABUW_3727

634. Lactose transport via proton symport (periplasm)
   H+ [periplasm] + Lactose [periplasm] <-> H+ [cytosol] + Lactose [cytosol]

635. L-lysine transport via ABC system, EC 3.6.3.21
   ATP [cytosol] + H2O [cytosol] + L-Lysine [extracellular space] -> ADP [cytosol] + H+ [cytosol] + L-Lysine [cytosol] + Phosphate [cytosol]
   Genes: ABUW_1340 and ABUW_0189 and ABUW_1339 and ABUW_1341

636. L-lysine transport out via proton antiport (cytoplasm to periplasm)
   L-Lysine [cytosol] + H+ [periplasm] -> H+ [cytosol] + L-Lysine [periplasm]
   Genes: ABUW_2850 or ABUW_3446

637. L-lysine transport via ABC system (periplasm), EC 3.6.3.21
   ATP [cytosol] + H2O [cytosol] + L-Lysine [periplasm] -> ADP [cytosol] + H+ [cytosol] + L-Lysine [cytosol] + Phosphate [cytosol]
   Genes: (ABUW_1340 and ABUW_1339 and ABUW_1341) or (ABUW_1340 and ABUW_1341) or ABUW_1248 or (ABUW_1339 and ABUW_0189 and ABUW_1341) or (ABUW_1340 and ABUW_0189 and ABUW_1339 and ABUW_1341)

638. L lysine transport out via proton antiport reversible
   L-Lysine [cytosol] + H+ [extracellular space] -> H+ [cytosol] + L-Lysine [extracellular space]
   Genes: ABUW_3446

639. L lysine reversible transport via proton symport
   H+ [extracellular space] + L-Lysine [extracellular space] -> H+ [cytosol] + L-Lysine [cytosol]
   Genes: ABUW_0652

640. LYStiDF
   L-Lysine [extracellular space] <-> L-Lysine [cytosol]
   Genes: ABUW_2541

641. L-lysine transport via diffusion (extracellular to periplasm)
   L-Lysine [extracellular space] <-> L-Lysine [periplasm]
   Genes: ABUW_3045 or ABUW_0992 or ABUW_3685

642. L-lysine transport in via proton symport (periplasm)
   H+ [periplasm] + L-Lysine [periplasm] -> H+ [cytosol] + L-Lysine [cytosol]
   Genes: ABUW_0652

643. Melibiose transport in via symport (periplasm)
   H+ [periplasm] + Melibiose [periplasm] -> H+ [cytosol] + Melibiose [cytosol]

644. Melibiose transport in via antiport (periplasm)
   Melibiose [cytosol] + H+ [periplasm] -> H+ [cytosol] + Melibiose [periplasm]
   Genes: ABUW_0041 or ABUW_3727

645. Minocycline transport via diffusion (extracellular to periplasm)
   Minocycline [extracellular space] <-> Minocycline [periplasm]

646. Minocycline transport via TolC system
   H+ [periplasm] + Minocycline [periplasm] -> H+ [cytosol] + Minocycline [extracellular space]
   Genes: (ABUW_0844 and ABUW_0843 and ABUW_1953) or (ABUW_0843 and ABUW_3620) or (ABUW_0844 and ABUW_3620) or (ABUW_0844 and ABUW_0843 and ABUW_3620)

647. Novobiocin transport via diffusion (extracellular to periplasm)
   Novobiocin [extracellular space] <-> Novobiocin [periplasm]
   Genes: none (spontaneous)

648. Novobiocin transport via TolC system
   H+ [periplasm] + Novobiocin [periplasm] -> H+ [cytosol] + Novobiocin [extracellular space]
   Genes: (ABUW_0844 and ABUW_0843 and ABUW_1953) or (ABUW_0843 and ABUW_3620) or (ABUW_0844 and ABUW_3620) or (ABUW_0844 and ABUW_0843 and ABUW_3620)

649. Rifampin transport via diffusion (extracellular to periplasm)
   Rifampin [extracellular space] <-> Rifampin [periplasm]
   Genes: none (spontaneous)

650. Rifampin transport via TolC system
   H+ [periplasm] + Rifampin [periplasm] -> H+ [cytosol] + Rifampin [extracellular space]
   Genes: (ABUW_0844 and ABUW_0843 and ABUW_1953) or (ABUW_0843 and ABUW_3620) or (ABUW_0844 and ABUW_3620) or (ABUW_0844 and ABUW_0843 and ABUW_3620)

651. Spermidine transport via ABC system, EC 3.6.3.31
   ATP [cytosol] + H2O [cytosol] + Spermidine [extracellular space] -> ADP [cytosol] + H+ [cytosol] + Phosphate [cytosol] + Spermidine [cytosol]
   Genes: (ABUW_2483 and ABUW_2484) or ABUW_2484 or (ABUW_2484 and ABUW_2485)

652. Spermidine transport out via proton antiport
   Spermidine [cytosol] + H+ [extracellular space] -> H+ [cytosol] + Spermidine [extracellular space]
   Genes: ABUW_0368

653. Spermidine transport out via proton antiport (periplasm)
   Spermidine [cytosol] + H+ [periplasm] -> H+ [cytosol] + Spermidine [periplasm]
   Genes: ABUW_1343 and ABUW_3225

654. Spermidine transport via ABC system (periplasm), EC 3.6.3.31
   ATP [cytosol] + H2O [cytosol] + Spermidine [periplasm] -> ADP [cytosol] + H+ [cytosol] + Phosphate [cytosol] + Spermidine [cytosol]
   Genes: ABUW_2484 or ABUW_1248 or (ABUW_2484 and ABUW_2485)

655. Tetracycline transport via diffusion (extracellular to periplasm)
   Tetracycline [extracellular space] <-> Tetracycline [periplasm]

656. Tetracycline transport via TolC system
   H+ [periplasm] + Tetracycline [periplasm] -> H+ [cytosol] + Tetracycline [extracellular space]
   Genes: (ABUW_0844 and ABUW_0843 and ABUW_1953) or (ABUW_0843 and ABUW_3620) or (ABUW_0844 and ABUW_3620) or (ABUW_0844 and ABUW_0843 and ABUW_3620)